Reaction: Oxidized-Ferroproteins (MNXM588582) [side 1] = Oxidized-Ferroproteins (MNXM588582) [side 2]
Mass and charge balanced. Transport between compartments.

The same reaction in each source database:
- ModelSEED: Oxidized-Ferroproteins [inside] = Oxidized-Ferroproteins [outside]

Names: TR_met1022_c_m

Source identifiers: ModelSEED rxn32681
MetaNetX MNXR180202
